Text mining of the figure suggests these Homo sapiens genes: MSC, GPX4, CGAS, TBK1, IRF3, HMGB1

Caption: Schematic illustration of the synthesis process and specific activation mechanism of the cGAS-STING pathway by PZ@M-T
Paper: A novel biomimetic nanoplatform amplifies ferroptosis for specific cGAS-STING pathway activation to enhance hepatocellular carcinoma chemo-immunotherapy. Hulinyue Peng, et al. J Nanobiotechnology. 2025;23(NA). PMC12752450, F1
Pathway figure: Novel biomimetic nanoplatform amplifies ferroptosis for specific cGAS-STING pathway activation to enhance hepatocellular carcinoma chemo-immunotherapy
